Organism: Homo sapiens

Complexes listed under this subunit:
- [this subunit] x4, ARL15 x4 [PDB; PDB:8f6d]
- [this subunit] x2 [PDB; PDB:6n7e, PDB:6dj3, PDB:4iy4, PDB:4iy2]

Subunit: CNNM2